Curated chemical-gene interactions, Comparative Toxicogenomics Database
Organism: Fundulus heteroclitus

Effects on cell and tissue processes:
- [[sodium arsenite results in decreased response to odorant] which results in decreased susceptibility to the compound] which results in decreased olfactory behavior (PMID 30978373)
- [sodium arsenite results in decreased response to odorant] which results in decreased susceptibility to the compound (PMID 30978373)

Compound: Taurocholic Acid (MeSH D013656)
